Organism: Shewanella oneidensis MR-1
Source: CollecTF

Activated targets (5):
Operon SO_1234 to SO_1231
  - SO_1234: site TTCATAATTTTTCATA at NC_004347.2:1286244-1286259, EMSA, qPCR [quantitative real-time], Site directed mutagenesis, Visual sequence inspection, PMID 15231782
  - SO_1233
  - SO_1232
  - SO_1231
- SO_4694: site TTCATATTCATTCATA at NC_004347.2:4896428-4896443, Consensus search, DNAse footprinting, EMSA, qPCR [quantitative real-time], PMID 15231782

Repressed targets (1):
- SO_1228: site TTCATACTTTTTCATA at NC_004347.2:1276180-1276195, Consensus search, DNAse footprinting, EMSA, qPCR [quantitative real-time], PMID 15231782

Regulon: TorR regulon
Regulator gene: Q8EHJ3
